Organism: Homo sapiens
Source: CORUM
Cell line: in vitro
Purification: gst pull down
Reference: PMID 9627117

Subunits (2):
- AKAP13 (A-kinase anchoring protein 13): A-kinase anchor protein 13
- THRA (thyroid hormone receptor alpha): Thyroid hormone receptor alpha

Complex: AKAP13-THRA complex
It was shown that AKAP13 forms complexes with the nuclear hormone receptors THRA, RXRB, RXRB and PPARA.
Synonyms: BRX-THRA complex
Functions: nucleus
